Wu2007_MitochondrialTCAcycle (BioModels MODEL1006230090) (part 1 of 3)

Publication: PMID 17591785

This a model from the article:
Computer modeling of mitochondrial tricarboxylic acid cycle, oxidative phosphorylation, metabolite transport, and electrophysiology.
Wu F, Yang F, Vinnakota KC, Beard DA. J Biol Chem 2007 Aug 24;282(34):24525-37 17591785 ,
Abstract:
A computational model of mitochondrial metabolism and electrophysiology is introduced and applied to analysis of data from isolated cardiac mitochondria and data on phosphate metabolites in striated muscle in vivo. This model is constructed based on detailed kinetics and thermodynamically balanced reaction mechanisms and a strict accounting of rapidly equilibrating biochemical species. Since building such a model requires introducing a large number of adjustable kinetic parameters, a correspondingly large amount of independent data from isolated mitochondria respiring on different substrates and subject to a variety of protocols is used to parameterize the model and ensure that it is challenged by a wide range of data corresponding to diverse conditions. The developed model is further validated by both in vitro data on isolated cardiac mitochondria and in vivo experimental measurements on human skeletal muscle. The validated model is used to predict the roles of NAD and ADP in regulating the tricarboxylic acid cycle dehydrogenase fluxes, demonstrating that NAD is the more important regulator. Further model predictions reveal that a decrease of cytosolic pH value results in decreases in mitochondrial membrane potential and a corresponding drop in the ability of the mitochondria to synthesize ATP at the hydrolysis potential required for cellular function.
This model was taken from the CellML repository and automatically converted to SBML.
The original model was: Wu F, Yang F, Vinnakota KC, Beard DA. (2007) - version=1.0
The original CellML model was created by:
Geoffrey Nunns
The University of Auckland


Rules and equations
- d(dPsi)/dt = (4 * J_C1 + 2 * J_C3 + 4 * J_C4 - n_A * J_F1 - J_ANT - J_Hle + J_ASPGLU) / C_IM
- d(ATP_x)/dt = (J_ndk + J_F1 - J_ANT) / W_x
- d(ADP_x)/dt = (-J_ndk - J_F1 + J_ANT) / W_x
- d(AMP_x)/dt = 0
- d(GTP_x)/dt = (J_scoas - J_ndk) / W_x
- d(GDP_x)/dt = (-J_scoas + J_ndk) / W_x
- d(PI_x)/dt = (-J_scoas - J_F1 + J_PIHt - J_MALPI) / W_x
- d(NADH_x)/dt = (J_pdh + J_isod + J_akgd + J_mdh - J_C1) / W_x
- d(QH2_x_dQH2_x_dt)/dt = (J_sdh + J_C1 - J_C3) / W_x
- d(PYR_x)/dt = (-J_pdh + J_PYRH) / W_x
- d(ACCOA_x)/dt = (J_pdh - J_cits) / W_x
- d(CIT_x)/dt = (-J_acon + J_CITMAL + J_cits) / W_x
- d(ICIT_x)/dt = (J_acon - J_isod) / W_x
- d(AKG_x)/dt = (J_isod - J_akgd - J_got + J_AKGMAL) / W_x
- d(SCOA_x)/dt = (J_akgd - J_scoas) / W_x
- d(COASH_x)/dt = (-J_pdh - J_akgd + J_scoas + J_cits) / W_x
- d(SUC_x)/dt = (J_scoas - J_sdh + J_SUCMAL) / W_x
- d(FUM_x)/dt = (J_sdh - J_fum) / W_x
- d(MAL_x)/dt = (J_fum - J_mdh + J_MALPI - J_AKGMAL - J_CITMAL - J_SUCMAL) / W_x
- d(OAA_x)/dt = (-J_cits + J_mdh + J_got) / W_x
- d(GLU_x)/dt = (J_got + J_GLUH - J_ASPGLU) / W_x
- d(ASP_x)/dt = (-J_got + J_ASPGLU) / W_x
- d(O2_x_dO2_x_dt)/dt = 0
- d(CO2_tot_x_dCO2_tot_x_dt)/dt = 0
- d(Cred_i)/dt = (2 * J_C3 - 2 * J_C4) / W_i
- d(ATP_i)/dt = (J_ATPt + J_ANT + J_AKi) / W_i
- d(ADP_i)/dt = (J_ADPt - J_ANT - 2 * J_AKi) / W_i
- d(AMP_i)/dt = (J_AMPt + J_AKi) / W_i
- d(PI_i)/dt = (-J_PIHt + J_PIt + J_MALPI) / W_i
- d(PYR_i)/dt = (-J_PYRH + J_PYRt) / W_i
- d(CIT_i)/dt = (-J_CITMAL + J_CITt) / W_i
- d(ICIT_i)/dt = J_ICITt / W_i
- d(AKG_i)/dt = (-J_AKGMAL + J_AKGt) / W_i
- d(SUC_i)/dt = (J_SUCt - J_SUCMAL) / W_i
- d(FUM_i)/dt = J_FUMt / W_i
- d(MAL_i)/dt = (-J_MALPI + J_MALt + J_AKGMAL + J_CITMAL + J_SUCMAL) / W_i
- d(GLU_i)/dt = (-J_GLUH + J_ASPGLU + J_GLUt) / W_i
- d(ASP_i)/dt = (-J_ASPGLU + J_ASPt) / W_i
- d(PYR_c)/dt = (-Rm_cyto_dPYR_c_dt) * J_PYRt / W_c
- d(CIT_c)/dt = (-Rm_cyto_dCIT_c_dt) * J_CITt / W_c
- d(ICIT_c)/dt = (-Rm_cyto_dICIT_c_dt) * J_ICITt / W_c
- d(AKG_c)/dt = (-Rm_cyto_dAKG_c_dt) * J_AKGt / W_c
- d(SUC_c)/dt = (-Rm_cyto_dSUC_c_dt) * J_SUCt / W_c
- d(FUM_c)/dt = (-Rm_cyto_dFUM_c_dt) * J_FUMt / W_c
- d(MAL_c)/dt = (-Rm_cyto_dMAL_c_dt) * J_MALt / W_c
- d(GLU_c)/dt = (-Rm_cyto_dGLU_c_dt) * J_GLUt / W_c
- d(ASP_c)/dt = (-Rm_cyto_dASP_c_dt) * J_ASPt / W_c
- d(H_c)/dt = 0
- d(Mg_c)/dt = 0
- d(K_c)/dt = 0
- d(PI_c)/dt = {(-J_PIt) * conversion_factor_dPI_c_dt / W_c if ExpType = 1 or ExpType = 2 or ExpType = 5 or ExpType = 6; otherwise (Rm_cyto_dPI_c_dt * J_PIt + J_AtC) / W_c}
- d(ATP_c)/dt = {((-(1 + W_c / 1)) * J_HK - conversion_factor_dATP_c_dt * J_ATPt) / W_c if ExpType = 1 or ExpType = 2 or ExpType = 5 or ExpType = 6; otherwise ((-Rm_cyto_dATP_c_dt) * J_ATPt + J_CKc + conversion_factor_dATP_c_dt * J_AKc - J_AtC) / W_c}
- d(ADP_c)/dt = {((1 + W_c / 1) * J_HK - conversion_factor_dADP_c_dt * J_ADPt) / W_c if ExpType = 1 or ExpType = 2 or ExpType = 5 or ExpType = 6; otherwise ((-Rm_cyto_dADP_c_dt) * J_ADPt - J_CKc - 2 * conversion_factor_dADP_c_dt * J_AKc + J_AtC) / W_c}
- d(GLC_c)/dt = {(-(1 + W_c / 1)) * J_HK / W_c if ExpType = 1 or ExpType = 2 or ExpType = 5 or ExpType = 6; otherwise 0}
- d(G6P_c)/dt = {(1 + W_c / 1) * J_HK / W_c if ExpType = 1 or ExpType = 2 or ExpType = 5 or ExpType = 6; otherwise 0}
- d(PCr_c)/dt = {0 if ExpType = 1 or ExpType = 2 or ExpType = 5 or ExpType = 6; otherwise (-J_CKc) / W_c}
- d(AMP_c)/dt = {0 if ExpType = 1 or ExpType = 2 or ExpType = 5 or ExpType = 6; otherwise ((-Rm_cyto_dAMP_c_dt) * J_AMPt + conversion_factor_dAMP_c_dt * J_AKc) / W_c}
- d(H_x)/dt = ((dKB_dMg * dMgB_dK - alpha_Mg * alpha_K) * phi_H + (alpha_K * dHB_dMg - dHB_dK * dKB_dMg) * phi_Mg + (alpha_Mg * dHB_dK - dHB_dMg * dMgB_dK) * phi_K) / D
- d(Mg_x)/dt = ((alpha_K * dMgB_dH - dKB_dH * dMgB_dK) * phi_H + (dKB_dH * dHB_dK - alpha_H * alpha_K) * phi_Mg + (alpha_H * dMgB_dK - dHB_dK * dMgB_dH) * phi_K) / D
- d(K_x)/dt = ((alpha_Mg * dKB_dH - dKB_dMg * dMgB_dH) * phi_H + (alpha_H * dKB_dMg - dKB_dH * dHB_dMg) * phi_Mg + (dMgB_dH * dHB_dMg - alpha_H * alpha_Mg) * phi_K) / D
- P_GLC_c = 1
- P_NAD_x = 1
- P_NADH_x = 1
- P_QH2_x = 1
- P_COQ_x = 1
- P_ACCOA_x = 1
- P_AKG_x = 1
- P_O2_x = 1
- P_FADH2_x = 1
- P_FAD_x = 1
- P_H_x = 1
- P_Mg_x = 1
- P_K_x = 1
- W_c = {80 if ExpType = 1; 800 if ExpType = 2; 0.807 * 1.044 if ExpType = 3 or ExpType = 4; otherwise 80}
- V_mito = {0.2882 if ExpType = 3; 0.056 if ExpType = 4; otherwise 0}
- V_cyto = {0.6801 if ExpType = 3; 0.894 if ExpType = 4; otherwise 1}
- X_HK = {0.107108 if ExpType = 1 and StateType = 3; otherwise 0}
- RT = {8.314 * (28 + 273.15) / 1 if ExpType = 1; otherwise 8.314 * (37 + 273.15) / 1}
- K_H_P_ATP = 1 * 10^(-6.59)
- K_Mg_P_ATP = 1 * 10^(-3.82)
- K_K_P_ATP = 1 * 10^(-1.013)
- P_ATP_x = 1 + H_x / K_H_P_ATP + Mg_x / K_Mg_P_ATP + K_x / K_K_P_ATP
- H_i = H_c
- Mg_i = Mg_c
- K_i = K_c
- P_ATP_i = 1 + H_i / K_H_P_ATP + Mg_i / K_Mg_P_ATP + K_i / K_K_P_ATP
- P_ATP_c = 1 + H_c / K_H_P_ATP + Mg_c / K_Mg_P_ATP + K_c / K_K_P_ATP
- uATP_x = ATP_x * (1 + H_x / K_H_P_ATP) / P_ATP_x
- mATP_c = ATP_c * Mg_c / K_Mg_P_ATP / P_ATP_c
- K_H_P_ADP = 1 * 10^(-6.42)
- K_Mg_P_ADP = 1 * 10^(-2.79)
- K_K_P_ADP = 1 * 10^(-0.882)
- P_ADP_x = 1 + H_x / K_H_P_ADP + Mg_x / K_Mg_P_ADP + K_x / K_K_P_ADP
- P_ADP_i = 1 + H_i / K_H_P_ADP + Mg_i / K_Mg_P_ADP + K_i / K_K_P_ADP
- P_ADP_c = 1 + H_c / K_H_P_ADP + Mg_c / K_Mg_P_ADP + K_c / K_K_P_ADP
- uADP_x = ADP_x * (1 + H_x / K_H_P_ADP) / P_ADP_x
- mADP_c = ADP_c * Mg_c / K_Mg_P_ADP / P_ADP_c
- K_H_P_AMP = 1 * 10^(-6.22)
- K_Mg_P_AMP = 1 * 10^(-1.86)
- K_K_P_AMP = 1 * 10^(-0.6215)
- P_AMP_x = 1 + H_x / K_H_P_AMP + Mg_x / K_Mg_P_AMP + K_x / K_K_P_AMP
- P_AMP_i = 1 + H_i / K_H_P_AMP + Mg_i / K_Mg_P_AMP + K_i / K_K_P_AMP
- P_AMP_c = 1 + H_c / K_H_P_AMP + Mg_c / K_Mg_P_AMP + K_c / K_K_P_AMP
- uAMP_x = AMP_x * (1 + H_x / K_H_P_AMP) / P_AMP_x
- P_GTP_x = P_ATP_x
- P_GTP_i = P_ATP_i
- P_GTP_c = P_ATP_c
- K_H_P_GTP = K_H_P_ATP
- K_Mg_P_GTP = K_Mg_P_ATP
- K_K_P_GTP = K_K_P_ATP
- uGTP_x = GTP_x * (1 + H_x / K_H_P_GTP) / P_GTP_x
- P_GDP_x = P_ADP_x
- P_GDP_i = P_ADP_i
- P_GDP_c = P_ADP_c
- K_H_P_GDP = K_H_P_ADP
- K_Mg_P_GDP = K_Mg_P_ADP
- K_K_P_GDP = K_K_P_ADP
- uGDP_x = GDP_x * (1 + H_x / K_H_P_GDP) / P_GDP_x
- K_H_P_PI = 1 * 10^(-6.71)
- K_Mg_P_PI = 1 * 10^(-1.69)
- K_K_P_PI = 1 * 10^0.0074
- P_PI_x = 1 + H_x / K_H_P_PI + Mg_x / K_Mg_P_PI + K_x / K_K_P_PI
- P_PI_i = 1 + H_i / K_H_P_PI + Mg_i / K_Mg_P_PI + K_i / K_K_P_PI
- P_PI_c = 1 + H_c / K_H_P_PI + Mg_c / K_Mg_P_PI + K_c / K_K_P_PI
- hPI_x = PI_x * H_x / K_H_P_PI / P_PI_x
- hPI_i = PI_i * H_i / K_H_P_PI / P_PI_i
- K_H_P_COASH = 1 * 10^(-8.13)
- P_COASH_x = 1 + H_x / K_H_P_COASH
- P_COASH_i = 1 + H_i / K_H_P_COASH
- P_COASH_c = 1 + H_c / K_H_P_COASH
- K_Mg_P_OAA = 1 * 10^(-0.8629)
- P_OAA_x = 1 + Mg_x / K_Mg_P_OAA
- P_OAA_i = 1 + Mg_i / K_Mg_P_OAA
- P_OAA_c = 1 + Mg_c / K_Mg_P_OAA
- K_H_P_CIT = 1 * 10^(-5.63)
- K_Mg_P_CIT = 1 * 10^(-3.37)
- K_K_P_CIT = 1 * 10^(-0.339)
- P_CIT_x = 1 + H_x / K_H_P_CIT + Mg_x / K_Mg_P_CIT + K_x / K_K_P_CIT
- P_CIT_i = 1 + H_i / K_H_P_CIT + Mg_i / K_Mg_P_CIT + K_i / K_K_P_CIT
- P_CIT_c = 1 + H_c / K_H_P_CIT + Mg_c / K_Mg_P_CIT + K_c / K_K_P_CIT
- uCIT_x = CIT_x * (1 + H_x / K_H_P_CIT) / P_CIT_x
- uCIT_i = CIT_i * (1 + H_i / K_H_P_CIT) / P_CIT_i
- hCIT_x = CIT_x * H_x / K_H_P_CIT / P_CIT_x
- hCIT_i = CIT_i * H_i / K_H_P_CIT / P_CIT_i
- K_H_P_ICIT = 1 * 10^(-5.64)
- K_Mg_P_ICIT = 1 * 10^(-2.46)
- P_ICIT_x = 1 + H_x / K_H_P_ICIT + Mg_x / K_Mg_P_ICIT
- P_ICIT_i = 1 + H_i / K_H_P_ICIT + Mg_i / K_Mg_P_ICIT
- P_ICIT_c = 1 + H_c / K_H_P_ICIT + Mg_c / K_Mg_P_ICIT
- K_H_P_SCOA = 1 * 10^(-3.96)
- P_SCOA_x = 1 + H_x / K_H_P_SCOA
- P_SCOA_i = 1 + H_i / K_H_P_SCOA
- P_SCOA_c = 1 + H_c / K_H_P_SCOA
- K_H_P_SUC = 1 * 10^(-5.13)
- K_Mg_P_SUC = 1 * 10^(-1.17)
- K_K_P_SUC = 1 * 10^(-0.3525)
- P_SUC_x = 1 + H_x / K_H_P_SUC + Mg_x / K_Mg_P_SUC + K_x / K_K_P_SUC
- P_SUC_i = 1 + H_i / K_H_P_SUC + Mg_i / K_Mg_P_SUC + K_i / K_K_P_SUC
- P_SUC_c = 1 + H_c / K_H_P_SUC + Mg_c / K_Mg_P_SUC + K_c / K_K_P_SUC
- K_H_P_FUM = 1 * 10^(-4.1)
- P_FUM_x = 1 + H_x / K_H_P_FUM
- P_FUM_i = 1 + H_i / K_H_P_FUM
- P_FUM_c = 1 + H_c / K_H_P_FUM
- K_H_P_MAL = 1 * 10^(-4.75)
- K_Mg_P_MAL = 1 * 10^(-1.55)
- K_K_P_MAL = 1 * 10^0.107
- P_MAL_x = 1 + H_x / K_H_P_MAL + Mg_x / K_Mg_P_MAL + K_x / K_K_P_MAL
- P_MAL_i = 1 + H_i / K_H_P_MAL + Mg_i / K_Mg_P_MAL + K_i / K_K_P_MAL
- P_MAL_c = 1 + H_c / K_H_P_MAL + Mg_c / K_Mg_P_MAL + K_c / K_K_P_MAL
- K_H_P_CO2_tot = 1 * 10^(-9.82)
- P_CO2_tot_x = 1 + H_x / K_H_P_CO2_tot
- P_CO2_tot_i = 1 + H_i / K_H_P_CO2_tot
- P_CO2_tot_c = 1 + H_c / K_H_P_CO2_tot
- K_Mg_P_PYR = 1 * 10^(-1.02)
- P_PYR_x = 1 + Mg_x / K_Mg_P_PYR
- P_PYR_i = 1 + Mg_i / K_Mg_P_PYR
- P_PYR_c = 1 + Mg_c / K_Mg_P_PYR
- K_H_P_G6P = 1 * 10^(-5.91)
- P_G6P_x = 1 + H_x / K_H_P_G6P
- P_G6P_i = 1 + H_i / K_H_P_G6P
- P_G6P_c = 1 + H_c / K_H_P_G6P
- K_H_P_GLU = 1 * 10^(-4.06)
- K_Mg_P_GLU = 1 * 10^(-1.82)
- P_GLU_x = 1 + H_x / K_H_P_GLU + Mg_x / K_Mg_P_GLU
- P_GLU_i = 1 + H_i / K_H_P_GLU + Mg_i / K_Mg_P_GLU
- P_GLU_c = 1 + H_c / K_H_P_GLU + Mg_c / K_Mg_P_GLU
- K_H_P_ASP = 1 * 10^(-3.65)
- K_Mg_P_ASP = 1 * 10^(-2.32)
- P_ASP_x = 1 + H_x / K_H_P_ASP + Mg_x / K_Mg_P_ASP
- P_ASP_i = 1 + H_i / K_H_P_ASP + Mg_i / K_Mg_P_ASP
- P_ASP_c = 1 + H_c / K_H_P_ASP + Mg_c / K_Mg_P_ASP
- dGr0_pdh = dGf1_CO2_tot + dGf1_ACCOA + dGf1_NADH - dGf1_PYR - dGf1_COASH - dGf1_NAD - dGf1_H2O
- K0_eq_pdh = 1 * exp((-dGr0_pdh) / RT)
- K_eq_pdh = K0_eq_pdh * P_CO2_tot_x * P_ACCOA_x * P_NADH_x / (H_x * P_PYR_x * P_COASH_x * P_NAD_x)
- alpha_i1_J_pdh = 1 + ACCOA_x / K_iACCOA
- alpha_i2_J_pdh = 1 + NADH_x / K_iNADH
- NAD_x = NAD_tot - NADH_x
- J_pdh = {X_pdh * (PYR_x * COASH_x * NAD_x - CO2_tot_x_dCO2_tot_x_dt * ACCOA_x * NADH_x / K_eq_pdh) / (K_mC_J_pdh * alpha_i2_J_pdh * PYR_x * COASH_x + K_mB_J_pdh * alpha_i1_J_pdh * PYR_x * NAD_x + K_mA_J_pdh * COASH_x * NAD_x + PYR_x * COASH_x * NAD_x) if PYR_x > minCon_J_pdh and COASH_x > minCon_J_pdh and NAD_x > minCon_J_pdh; otherwise 0}
- dGr0_cits = dGf1_COASH + dGf1_CIT - dGf1_ACCOA - dGf1_OAA - dGf1_H2O
- K0_eq_cits = 1 * exp((-dGr0_cits) / RT)
- K_eq_cits = K0_eq_cits * P_CIT_x * P_COASH_x / (H_x^2 * P_ACCOA_x * P_OAA_x)
- alpha_i1_J_cits = 1 + uCIT_x / K_iCIT_J_cits
- alpha_i2_J_cits = 1 + uATP_x / K_iATP_J_cits + uADP_x / K_iADP_J_cits + uAMP_x / K_iAMP_J_cits + COASH_x / K_iCOASH + SCOA_x / K_iSCOA
- J_cits = X_cits * (ACCOA_x * OAA_x - COASH_x * CIT_x / K_eq_cits) / (K_ia_J_cits * K_mB_J_cits * alpha_i1_J_cits + K_mA_J_cits * alpha_i1_J_cits * ACCOA_x + K_mB_J_cits * alpha_i2_J_cits * OAA_x + OAA_x * ACCOA_x)
- dGr0_acon = dGf1_ICIT - dGf1_CIT
- K0_eq_acon = exp((-dGr0_acon) / RT)
- K_eq_acon = K0_eq_acon * P_ICIT_x / P_CIT_x
- V_mr_J_acon = X_acon * K_mP_J_acon / (K_mA_J_acon * K_eq_acon)
- J_acon = X_acon * V_mr_J_acon * (CIT_x - ICIT_x / K_eq_acon) / (K_mA_J_acon * V_mr_J_acon + V_mr_J_acon * CIT_x + X_acon * ICIT_x / K_eq_acon)
- dGr0_isod = dGf1_AKG + dGf1_NADH + dGf1_CO2_tot - dGf1_ICIT - dGf1_NAD - dGf1_H2O
- K0_eq_isod = 1 * exp((-dGr0_isod) / RT)
- K_eq_isod = K0_eq_isod * P_CO2_tot_x * P_AKG_x * P_NADH_x / (H_x^2 * P_NAD_x * P_ICIT_x)
- alpha_i_J_isod = 1 + K_aADP_J_isod / uADP_x * (1 + uATP_x / K_iATP_J_isod)
- J_isod = {X_isod * (1 - CO2_tot_x_dCO2_tot_x_dt * AKG_x * NADH_x / (K_eq_isod * NAD_x * ICIT_x)) / (1 + (K_mB_J_isod / ICIT_x)^n_H * alpha_i_J_isod + K_mA_J_isod / NAD_x * (1 + (K_ib_J_isod / ICIT_x)^n_H * alpha_i_J_isod + NADH_x * alpha_i_J_isod / K_iq_J_isod)) if NAD_x > minCon_J_isod and ICIT_x > minCon_J_isod; otherwise 0}
- dGr0_akgd = dGf1_CO2_tot + dGf1_SCOA + dGf1_NADH - dGf1_AKG - dGf1_COASH - dGf1_NAD - dGf1_H2O
- K0_eq_akgd = 1 * exp((-dGr0_akgd) / RT)
- K_eq_akgd = K0_eq_akgd * P_CO2_tot_x * P_SCOA_x * P_NADH_x / (H_x * P_COASH_x * P_AKG_x * P_NAD_x)
- alpha_i_J_akgd = 1 + K_aADP_J_akgd / uADP_x * (1 + uATP_x / K_iATP_J_akgd)
- J_akgd = {X_akgd * (1 - CO2_tot_x_dCO2_tot_x_dt * SCOA_x * NADH_x / (K_eq_akgd * AKG_x * COASH_x * NAD_x)) / (1 + K_mA_J_akgd / AKG_x * alpha_i_J_akgd + K_mB_J_akgd / COASH_x * (1 + SCOA_x / K_iq_J_akgd) + K_mC_J_akgd / NAD_x * (1 + NADH_x / K_ir1)) / (1 + NADH_x / K_ir2) if AKG_x > minCon_J_akgd and COASH_x > minCon_J_akgd and NAD_x > minCon_J_akgd; otherwise 0}
- dGr0_scoas = dGf1_COASH + dGf1_SUC + dGf1_GTP - dGf1_GDP - dGf1_SCOA - dGf1_Pi
- K0_eq_scoas = 1 * exp((-dGr0_scoas) / RT)
- K_eq_scoas = K0_eq_scoas * P_COASH_x * P_SUC_x * P_GTP_x / (H_x * P_GDP_x * P_SCOA_x * P_PI_x)
- V_mr_J_scoas = X_scoas * K_mP_J_scoas * K_iq_J_scoas * K_ir / (K_eq_scoas * K_ia_J_scoas * K_ib_J_scoas * K_mC_J_scoas)
- J_scoas = X_scoas * V_mr_J_scoas * (GDP_x * SCOA_x * PI_x - COASH_x * SUC_x * GTP_x / K_eq_scoas) / (V_mr_J_scoas * K_ia_J_scoas * K_ib_J_scoas * K_mC_J_scoas + V_mr_J_scoas * K_ib_J_scoas * K_mC_J_scoas * GDP_x + V_mr_J_scoas * K_ia_J_scoas * K_mB_J_scoas * PI_x + V_mr_J_scoas * K_mC_J_scoas * GDP_x * SCOA_x + V_mr_J_scoas * K_mB_J_scoas * GDP_x * PI_x + V_mr_J_scoas * K_mA_J_scoas * SCOA_x * PI_x + V_mr_J_scoas * GDP_x * SCOA_x * PI_x + X_scoas * K_ir * K_mQ_J_scoas * COASH_x / K_eq_scoas + X_scoas * K_iq_J_scoas * K_mP_J_scoas * GTP_x / K_eq_scoas + X_scoas * K_mR * COASH_x * SUC_x / K_eq_scoas + X_scoas * K_mQ_J_scoas * COASH_x * GTP_x / K_eq_scoas + X_scoas * K_mP_J_scoas * SUC_x * GTP_x / K_eq_scoas + X_scoas * COASH_x * SUC_x * GTP_x / K_eq_scoas + X_scoas * K_mQ_J_scoas * K_ir * GDP_x * COASH_x / (K_ia_J_scoas * K_eq_scoas) + V_mr_J_scoas * K_ia_J_scoas * K_mB_J_scoas * PI_x * GTP_x / K_ir + X_scoas * K_mQ_J_scoas * K_ir * GDP_x * SCOA_x * COASH_x / (K_ia_J_scoas * K_ib_J_scoas * K_eq_scoas) + V_mr_J_scoas * K_mA_J_scoas * SCOA_x * PI_x * GTP_x / K_ir + X_scoas * K_mR * GDP_x * COASH_x * SUC_x / (K_ia_J_scoas * K_eq_scoas) + V_mr_J_scoas * K_ia_J_scoas * K_mB_J_scoas * PI_x * SUC_x * GTP_x / (K_iq_J_scoas * K_ir) + X_scoas * K_ir * K_mQ_J_scoas * GDP_x * SCOA_x * PI_x * COASH_x / (K_ia_J_scoas * K_ib_J_scoas * K_ic * K_eq_scoas) + X_scoas * K_ip_J_scoas * K_mR * GDP_x * SCOA_x * PI_x * SUC_x / (K_ia_J_scoas * K_ib_J_scoas * K_ic * K_eq_scoas) + X_scoas * K_mR * GDP_x * SCOA_x * COASH_x * SUC_x / (K_ia_J_scoas * K_ib_J_scoas * K_eq_scoas) + V_mr_J_scoas * K_mA_J_scoas * SCOA_x * PI_x * SUC_x * GTP_x / (K_iq_J_scoas * K_ir) + V_mr_J_scoas * K_mA_J_scoas * K_ic * SCOA_x * COASH_x * SUC_x * GTP_x / (K_ip_J_scoas * K_iq_J_scoas * K_ir) + V_mr_J_scoas * K_ia_J_scoas * K_mB_J_scoas * PI_x * COASH_x * SUC_x * GTP_x / (K_ip_J_scoas * K_iq_J_scoas * K_ir) + X_scoas * K_mR * GDP_x * SCOA_x * PI_x * COASH_x * SUC_x / (K_ia_J_scoas * K_ib_J_scoas * K_ic * K_eq_scoas) + V_mr_J_scoas * K_mA_J_scoas * SCOA_x * PI_x * COASH_x * SUC_x * GTP_x / (K_ip_J_scoas * K_iq_J_scoas * K_ir))
- dGr0_sdh = dGf1_QH2 + dGf1_FUM - dGf1_SUC - dGf1_COQ
- K0_eq_sdh = exp((-dGr0_sdh) / RT)
- K_eq_sdh = K0_eq_sdh * P_FUM_x * P_QH2_x / (P_SUC_x * P_COQ_x)
- V_mr_J_sdh = X_sdh * K_mQH2 * K_iq_J_sdh / (K_eq_sdh * K_ia_J_sdh * K_mCOQ)
- alpha_i_J_sdh = (1 + OAA_x / K_iOAA + SUC_x / K_aSUC + FUM_x / K_aFUM) / (1 + SUC_x / K_aSUC + FUM_x / K_aFUM)
- COQ_x_dCOQ_x_dt = Q_tot - QH2_x_dQH2_x_dt
- J_sdh = X_sdh * V_mr_J_sdh * (SUC_x * COQ_x_dCOQ_x_dt - QH2_x_dQH2_x_dt * FUM_x / K_eq_sdh) / (V_mr_J_sdh * K_ia_J_sdh * K_mCOQ * alpha_i_J_sdh + V_mr_J_sdh * K_mCOQ * SUC_x + V_mr_J_sdh * K_mSUC * alpha_i_J_sdh * COQ_x_dCOQ_x_dt + X_sdh * K_mFUM_J_sdh * alpha_i_J_sdh * QH2_x_dQH2_x_dt / K_eq_sdh + X_sdh * K_mQH2 * FUM_x / K_eq_sdh + V_mr_J_sdh * SUC_x * COQ_x_dCOQ_x_dt + X_sdh * K_mFUM_J_sdh * SUC_x * QH2_x_dQH2_x_dt / (K_eq_sdh * K_ia_J_sdh) + V_mr_J_sdh * K_mSUC * COQ_x_dCOQ_x_dt * FUM_x / K_iq_J_sdh + X_sdh * QH2_x_dQH2_x_dt * FUM_x / K_eq_sdh)
- dGr0_fum = dGf1_MAL - dGf1_FUM - dGf1_H2O
- K0_eq_fum = exp((-dGr0_fum) / RT)
- K_eq_fum = K0_eq_fum * P_MAL_x / P_FUM_x
- V_mr_J_fum = X_fum * K_mMAL_J_fum / (K_eq_fum * K_mFUM_J_fum)
- alpha_i_J_fum = 1 + CIT_x / K_iCIT_J_fum + uATP_x / K_iATP_J_fum + uADP_x / K_iADP_J_fum + uGTP_x / K_iGTP + uGDP_x / K_iGDP
- J_fum = V_mr_J_fum * X_fum * (FUM_x - MAL_x / K_eq_fum) / (K_mFUM_J_fum * V_mr_J_fum * alpha_i_J_fum + V_mr_J_fum * FUM_x + X_fum * MAL_x / K_eq_fum)
- dGr0_mdh = dGf1_OAA + dGf1_NADH - dGf1_NAD - dGf1_MAL
- K0_eq_mdh = 1 * exp((-dGr0_mdh) / RT)
- K_eq_mdh = K0_eq_mdh * P_OAA_x * P_NADH_x / (H_x * P_MAL_x * P_NAD_x)
- V_mr_J_mdh = X_mdh * K_iq_J_mdh * K_mOAA / (K_eq_mdh * K_ia_J_mdh * K_mMAL_J_mdh)
- alpha_i_J_mdh = 1 + uATP_x / K_iATP_J_mdh + uADP_x / K_iADP_J_mdh + uAMP_x / K_iAMP_J_mdh
- J_mdh = X_mdh * V_mr_J_mdh * (NAD_x * MAL_x - OAA_x * NADH_x / K_eq_mdh) / (V_mr_J_mdh * K_ia_J_mdh * K_mMAL_J_mdh * alpha_i_J_mdh + V_mr_J_mdh * K_mMAL_J_mdh * NAD_x + V_mr_J_mdh * K_mNAD * alpha_i_J_mdh * MAL_x + X_mdh * K_mNADH * alpha_i_J_mdh * OAA_x / K_eq_mdh + X_mdh * K_mOAA * NADH_x / K_eq_mdh + V_mr_J_mdh * NAD_x * MAL_x + X_mdh * K_mNADH * NAD_x * OAA_x / (K_eq_mdh * K_ia_J_mdh) + X_mdh * OAA_x * NADH_x / K_eq_mdh + V_mr_J_mdh * K_mNAD * MAL_x * NADH_x / K_iq_J_mdh + V_mr_J_mdh * NAD_x * MAL_x * OAA_x / K_ip_J_mdh + X_mdh * MAL_x * OAA_x * NADH_x / (K_ib_J_mdh * K_eq_mdh))
- dGr0_ndk = dGf1_GDP + dGf1_ATP - dGf1_GTP - dGf1_ADP
- K0_eq_ndk = exp((-dGr0_ndk) / RT)
- K_eq_ndk = K0_eq_ndk * P_GDP_x * P_ATP_x / (P_GTP_x * P_ADP_x)
- V_mr_J_ndk = X_ndk * K_mQ_J_ndk * K_ip_J_ndk / (K_eq_ndk * K_ia_J_ndk * K_mB_J_ndk)
- alpha_i_J_ndk = 1 + uAMP_x / K_iAMP_J_ndk
- J_ndk_f = {X_ndk * V_mr_J_ndk / alpha_i_J_ndk * GTP_x * ADP_x / (V_mr_J_ndk * K_mB_J_ndk * GTP_x + V_mr_J_ndk * K_mA_J_ndk * ADP_x + X_ndk * K_mQ_J_ndk * GDP_x / K_eq_ndk + X_ndk * K_mP_J_ndk * ATP_x / K_eq_ndk + V_mr_J_ndk * GTP_x * ADP_x + X_ndk * K_mQ_J_ndk * GTP_x * GDP_x / (K_eq_ndk * K_ia_J_ndk) + X_ndk * GDP_x * ATP_x / K_eq_ndk + V_mr_J_ndk * K_mA_J_ndk * ADP_x * ATP_x / K_iq_J_ndk) if GTP_x > minCon_J_ndk and ADP_x > minCon_J_ndk; otherwise 0}
- J_ndk = {J_ndk_f - X_ndk * V_mr_J_ndk / alpha_i_J_ndk * GDP_x * ATP_x / K_eq_ndk / (V_mr_J_ndk * K_mB_J_ndk * GTP_x + V_mr_J_ndk * K_mA_J_ndk * ADP_x + X_ndk * K_mQ_J_ndk * GDP_x / K_eq_ndk + X_ndk * K_mP_J_ndk * ATP_x / K_eq_ndk + V_mr_J_ndk * GTP_x * ADP_x + X_ndk * K_mQ_J_ndk * GTP_x * GDP_x / (K_eq_ndk * K_ia_J_ndk) + X_ndk * GDP_x * ATP_x / K_eq_ndk + V_mr_J_ndk * K_mA_J_ndk * ADP_x * ATP_x / K_iq_J_ndk) if GDP_x > minCon_J_ndk and ATP_x > minCon_J_ndk; otherwise J_ndk_f}
- dGr0_got = dGf1_OAA + dGf1_GLU - dGf1_ASP - dGf1_AKG
- K0_eq_got = exp((-dGr0_got) / RT)
- K_eq_got = K0_eq_got * P_GLU_x * P_OAA_x / (P_ASP_x * P_AKG_x)
- V_mr_J_got = X_got * K_mQ_J_got * K_ip_J_got / (K_eq_got * K_ia_J_got * K_mB_J_got)
- alpha_i_J_got = 1 + AKG_x / K_iAKG
- J_got_f = {X_got * V_mr_J_got * ASP_x * AKG_x / (V_mr_J_got * K_mB_J_got * ASP_x + V_mr_J_got * K_mA_J_got * alpha_i_J_got * AKG_x + X_got * K_mQ_J_got * alpha_i_J_got * OAA_x / K_eq_got + X_got * K_mP_J_got * GLU_x / K_eq_got + V_mr_J_got * ASP_x * AKG_x + X_got * K_mQ_J_got * ASP_x * OAA_x / (K_eq_got * K_ia_J_got) + X_got * OAA_x * GLU_x / K_eq_got + V_mr_J_got * K_mA_J_got * AKG_x * GLU_x / K_iq_J_got) if ASP_x > minCon_J_got and AKG_x > minCon_J_got; otherwise 0}
- J_got = {J_got_f - X_got * V_mr_J_got * OAA_x * GLU_x / K_eq_got / (V_mr_J_got * K_mB_J_got * ASP_x + V_mr_J_got * K_mA_J_got * alpha_i_J_got * AKG_x + X_got * K_mQ_J_got * alpha_i_J_got * OAA_x / K_eq_got + X_got * K_mP_J_got * GLU_x / K_eq_got + V_mr_J_got * ASP_x * AKG_x + X_got * K_mQ_J_got * ASP_x * OAA_x / (K_eq_got * K_ia_J_got) + X_got * OAA_x * GLU_x / K_eq_got + V_mr_J_got * K_mA_J_got * AKG_x * GLU_x / K_iq_J_got) if OAA_x > minCon_J_got and GLU_x > minCon_J_got; otherwise J_got_f}
- J_PYRH = X_PYRH * (PYR_i / P_PYR_i * H_i - PYR_x / P_PYR_x * H_x)
- J_GLUH = X_GLUH * (GLU_i / P_GLU_i * H_i - GLU_x / P_GLU_x * H_x)
- J_CITMAL = X_CITMAL * (hCIT_i * MAL_x / P_MAL_x - hCIT_x * MAL_i / P_MAL_i)
- J_AKGMAL = X_AKGMAL * (AKG_i * MAL_x - AKG_x * MAL_i) / (K_mAKGi * K_mMALx * (2 + MAL_i / K_mMALi + MAL_x / K_mMALx + AKG_i / K_mAKGi + AKG_x / K_mAKGx + MAL_i * AKG_x / (K_mMALi * K_mAKGx) + MAL_x * AKG_i / (K_mMALx * K_mAKGi)))
- J_MALPI = X_MALPI * (MAL_i / P_MAL_i * PI_x / P_PI_x - MAL_x / P_MAL_x * PI_i / P_PI_i)